Pathway figure: Wnt/Beta-catenin signaling pathway
Paper: Wnt/β-catenin signaling: Causes and treatment targets of drug resistance in colorectal cancer. Gui-Xian Zhu, et al. Mol Med Rep. 2021 Feb;23(2):105. PMC7723170, F1
Possible Homo sapiens genes, matched automatically to the figure's text: GSK3B, APC, CTNNB1, LRP6, LRP5
Possible Mus musculus genes, matched automatically to the figure's text: Gsk3b, Apc, Ctnnb1, Lrp6, Lrp5

Caption: Schematic representation of the Wnt/β-catenin signaling pathway. (A) Wnt-off state. Cytoplasmic β-catenin is phosphorylated by a destructive complex composed of Axin, APC, GSK3β and CK1, then it is ubiquitinated and targeted for proteasome degradation. (B) Wnt-on state. Binding of Wnt ligands and its receptor Dvl determines the destruction of the β-catenin destruction complex, which induces the stability of β-catenin. β-catenin is transferred to the nucleus as a cofactor of TCF/LEF to activate Wnt target gene. Dvl, Dishevelled; APC, αdenomatous polyposis coli; GSK3β, glycogen synthase kinase 3β; CK1, casein kinase 1; Dvl, Fzd/LRP5/6/Dishevelled; TCF/LEF, transcription factor/lymphocyte-enhancing factor binding factor; Fzd, Frizzled; LRP5/6, low-density lipoprotein-related receptor 5/6.
